Heterotrimeric G-protein signaling pathway-rod outer segment phototransduction
Source: PANTHER, through Pathway Commons. Organism: Homo sapiens.
Pathway Commons derived these pairs by rule from the database's reactions. Any PMIDs belong to those reactions, and may not test the pair.

Relations between its molecules:
- 3',5'-cyclic GMP affects CNGA1, CNGA3, CNGB1, CNGB3.
- calcium(2+) affects CALM1, CALML3, RCVRN.
- ligand affects GNAT1, GNB1, GNB2, GNB4, GNG10, GNG12, GNG13, GNG2, GNG3, GNG4, GNG5, GNG7, GNG8, GNGT1, GNGT2, RHO.
- Each of CALM1, CALML3, RCVRN changes the state of GRK1.
- Each of GNB5, RGS9 changes the state of GNAT1, PDE6G [PMID 9459445, 10051575, 10564809, 10676965, 11601986, 12119397 and 4 more].
- PDC changes the state of GNB1, GNB2, GNB4, GNG10, GNG12, GNG13, GNG2, GNG3, GNG4, GNG5, GNG7, GNG8, GNGT1, GNGT2.
- Each of GNB5, RGS9 controls phosphorylation of GNAT1.
- GRK1 controls phosphorylation of RHO [PMID 1387789, 3014340, 3164688, 8626439, 8812493, 11754336 and 4 more].
- Each of PRKACA, PRKACB, PRKACG controls phosphorylation of PDC.
- 3',5'-cyclic GMP is consumed under control of PDE6A, PDE6B [PMID 1720239, 1722240, 2155175, 2161380, 2473195, 2835761 and 8 more].
- ligand is consumed under control of GRK1.
- Each of GNB5, RGS9 controls production of L-proline.
- Found in complexes with one another: GNAT1, GNB1, GNG10, RHO [PMID 25733868].
- Found in complexes with one another: GNAT1, GNB2, GNG12, RHO [PMID 25733868].
- Found in complexes with one another: GNAT1, GNB4, GNG13, RHO [PMID 25733868].
- Found in complexes with one another: GNAT1, GNB1, GNG2, RHO [PMID 7972043, 9238069, 10518015, 15782186, 16099817, 16221676 and 2 more].
- Found in complexes with one another: GNAT1, GNB1, GNG3, RHO [PMID 25733868].
- Found in complexes with one another: GNAT1, GNB1, GNG4, RHO [PMID 25733868].
- Found in complexes with one another: GNAT1, GNB1, GNG5, RHO [PMID 25733868].
- Found in complexes with one another: GNAT1, GNB1, GNG7, RHO [PMID 25733868].
- Found in complexes with one another: GNAT1, GNB1, GNG8, RHO [PMID 25733868].
- Found in complexes with one another: GNAT1, GNB1, GNGT1, RHO [PMID 9739091, 25733868].
- Found in complexes with one another: GNAT1, GNB1, GNGT2, RHO.
- Found in complexes with one another: GNAT1, PDE6A, PDE6G.
- Found in complexes with one another: GNAT1, PDE6B, PDE6G.
- Found in complexes with one another: GNB1, GNG12 [PMID 25733868].
- Found in complexes with one another: GNB1, GNG13 [PMID 25733868].
- Found in complexes with one another: GNB2, GNG10 [PMID 25733868].
- Found in complexes with one another: GNB2, GNG13 [PMID 25733868].
- Found in complexes with one another: GNB2, GNG2 [PMID 25733868].
- Found in complexes with one another: GNB2, GNG3 [PMID 25733868].
- Found in complexes with one another: GNB2, GNG4 [PMID 25733868].
- Found in complexes with one another: GNB2, GNG5 [PMID 25733868].
- Found in complexes with one another: GNB2, GNG7 [PMID 25733868].
- Found in complexes with one another: GNB2, GNG8 [PMID 25733868].
- Found in complexes with one another: GNB2, GNGT1 [PMID 25733868].
- Found in complexes with one another: GNB2, GNGT2.
- Found in complexes with one another: GNB4, GNG10 [PMID 25733868].
- Found in complexes with one another: GNB4, GNG12 [PMID 25733868].
- Found in complexes with one another: GNB4, GNG2 [PMID 25733868].
- Found in complexes with one another: GNB4, GNG3 [PMID 25733868].
- Found in complexes with one another: GNB4, GNG4 [PMID 25733868].
- Found in complexes with one another: GNB4, GNG5 [PMID 25733868].
- Found in complexes with one another: GNB4, GNG7 [PMID 25733868].
- Found in complexes with one another: GNB4, GNG8 [PMID 25733868].
- Found in complexes with one another: GNB4, GNGT1 [PMID 25733868].
- Found in complexes with one another: GNB4, GNGT2.
- Found in complexes with one another: GNB5, RGS9.

Genes (33): CALM1, CALML3, CNGA1, CNGA3, CNGB1, CNGB3, GNAT1, GNB1, GNB2, GNB4, GNB5, GNG10, GNG12, GNG13, GNG2, GNG3, GNG4, GNG5, GNG7, GNG8, GNGT1, GNGT2, GRK1, PDC, PDE6A, PDE6B, PDE6G, PRKACA, PRKACB, PRKACG, RCVRN, RGS9, RHO
Small molecules (4): 3',5'-cyclic GMP; L-proline; calcium(2+); ligand